MetaCyc pathway: ethylene biosynthesis V (engineered)

27 reactions in ModelSEED biochemistry, ordered through shared intermediates.

1. rxn00256 | acetyl-CoA:oxaloacetate C-acetyltransferase (thioester-hydrolysing) | CoA + H+ + Citrate <=> H2O + Acetyl-CoA + Oxaloacetate | EC 2.3.3.1, 2.3.3.16, 2.3.3.3, 4.1.3.7; dG'0 8.6 +/- 0.5 kcal/mol (openTECR)
2. rxn00459 | 2-phospho-D-glycerate hydro-lyase (phosphoenolpyruvate-forming) | 2-Phospho-D-glycerate <=> H2O + Phosphoenolpyruvate | EC 4.2.1.11; dG'0 -0.8 +/- 0.3 kcal/mol (openTECR)
3. rxn20508 | phosphate:oxaloacetate carboxy-lyase (phosphorylating) | Phosphoenolpyruvate + H2CO3 => Phosphate + Oxaloacetate | EC 4.1.1.31; dG'0 -8.3 +/- 1.5 kcal/mol (dGPredictor)
4. rxn00974 | citrate hydro-lyase (cis-aconitate-forming) | Citrate <=> H2O + cis-Aconitate | EC 4.2.1.3, 4.2.1.4; dG'0 1.8 +/- 0.1 kcal/mol (openTECR)
5. rxn15280 | isocitrate hydro-lyase (cis-aconitate-forming) | D-threo-Isocitric acid <=> H2O + cis-Aconitate | EC 4.2.1.3; dG'0 0.4 +/- 0.1 kcal/mol (openTECR)
6. rxn01106 | 2-Phospho-D-glycerate 2,3-phosphomutase | 2-Phospho-D-glycerate <=> 3-Phosphoglycerate | EC 5.4.2.1, 5.4.2.11, 5.4.2.12; dG'0 -1.4 +/- 0.2 kcal/mol (openTECR)
7. rxn01100 | ATP:3-phospho-D-glycerate 1-phosphotransferase | ATP + 3-Phosphoglycerate <=> ADP + 1,3-Bisphospho-D-glycerate | EC 2.7.2.3; dG'0 4.9 +/- 0.3 kcal/mol (openTECR)
8. rxn00782 | D-glyceraldehyde-3-phosphate:NADP+ oxidoreductase (phosphorylating) | NADP + Phosphate + Glyceraldehyde3-phosphate <=> NADPH + H+ + 1,3-Bisphospho-D-glycerate | EC 1.2.1.13, 1.2.1.59; dG'0 0.3 +/- 1.5 kcal/mol (dGPredictor)
9. rxn01334 | Sedoheptulose 1,7-bisphosphate D-glyceraldehyde-3-phosphate-lyase | Sedoheptulose 1,7-bisphosphate <=> Glycerone-phosphate + D-Erythrose4-phosphate | EC 4.1.2.-, 4.1.2.13; dG'0 4.1 +/- 0.7 kcal/mol (eQuilibrator)
10. rxn15116 | beta-D-fructose-1,6-bisphosphate D-glyceraldehyde-3-phosphate-lyase (glycerone-phosphate-forming) | beta-D-Fructose 1,6-bisphosphate <=> Glycerone-phosphate + Glyceraldehyde3-phosphate | EC 4.1.2.13; dG'0 5.6 +/- 0.5 kcal/mol (openTECR)
11. rxn00747 | D-glyceraldehyde-3-phosphate aldose-ketose-isomerase | Glyceraldehyde3-phosphate <=> Glycerone-phosphate | EC 5.3.1.1; dG'0 -1.9 +/- 0.1 kcal/mol (openTECR)
12. rxn01345 | Sedoheptulose 1,7-bisphosphate 1-phosphohydrolase | H2O + Sedoheptulose 1,7-bisphosphate => Phosphate + Sedoheptulose7-phosphate | EC 3.1.3.11, 3.1.3.37; dG'0 -4.2 +/- 0.8 kcal/mol (eQuilibrator)
13. rxn01200 | Sedoheptulose-7-phosphate:D-glyceraldehyde-3-phosphate glycolaldehyde transferase | Glyceraldehyde3-phosphate + Sedoheptulose7-phosphate <=> ribose-5-phosphate + D-Xylulose5-phosphate | EC 2.2.1.1; dG'0 0.3 +/- 0.3 kcal/mol (openTECR)
14. rxn00777 | D-ribose-5-phosphate aldose-ketose-isomerase | ribose-5-phosphate <=> D-Ribulose5-phosphate | EC 5.3.1.6; dG'0 0.7 +/- 0.3 kcal/mol (openTECR)
15. rxn01111 | ATP:D-ribulose-5-phosphate 1-phosphotransferase | ATP + D-Ribulose5-phosphate <=> ADP + H+ + D-Ribulose 1,5-bisphosphate | EC 2.7.1.19; dG'0 -3.1 +/- 1.5 kcal/mol (dGPredictor)
16. rxn00018 | 3-phospho-D-glycerate carboxy-lyase (dimerizing; D-ribulose-1,5-bisphosphate-forming) | H2O + CO2 + D-Ribulose 1,5-bisphosphate <=> 2 H+ + 2 3-Phosphoglycerate | EC 4.1.1.39
17. rxn15022 | Isocitrate:NADP+ oxidoreductase (decarboxylating) | NADP + D-threo-Isocitric acid <=> NADPH + CO2 + 2-Oxoglutarate | EC 1.1.1.42
18. rxn16626 | 2-oxoglutarate:oxygen oxidoreductase (decarboxylating, ethylene-forming) | O2 + 2-Oxoglutarate + 2 H+ => H2O + 3 CO2 + Ethylene | EC 1.13.12.19
19. rxn15494 | beta-D-Fructose 1,6-bisphosphate 1-phosphohydrolase | H2O + beta-D-Fructose 1,6-bisphosphate <=> Phosphate + beta-D-Fructose 6-phosphate | EC 3.1.3.11; dG'0 -2.7 +/- 1.1 kcal/mol (openTECR)
20. rxn15271 | beta-D-Fructose 6-phosphate:D-glyceraldehyde-3-phosphate glycolaldehyde transferase | Glyceraldehyde3-phosphate + beta-D-Fructose 6-phosphate <=> D-Xylulose5-phosphate + D-Erythrose4-phosphate | EC 2.2.1.1; dG'0 1.8 +/- 0.4 kcal/mol (openTECR)
21. rxn01116 | D-Ribulose-5-phosphate 3-epimerase | D-Ribulose5-phosphate <=> D-Xylulose5-phosphate | EC 5.1.3.1; dG'0 -0.2 +/- 0.3 kcal/mol (openTECR)
22. rxn17196 | TPNH-ferredoxin reductase | NADP + H+ + 2 Reduced-ferredoxins <=> NADPH + 2 Oxidized-ferredoxins | EC 1.18.1.2
23. rxn42904 | unnamed reaction | Oxidized-Plastocyanins [inside] + Reduced-ferredoxins [outside] <=> hn [inside] + Oxidized-ferredoxins [outside] + Plastocyanin-Reduced [inside] | EC 1.97.1.12
24. rxn20632 | H2O:plastoquinone reductase (light-dependent) | 2 H2O + 2 Plastoquinone A + 4 hn <=> O2 + 2 Plastoquinol-9 | EC 1.10.3.9
25. rxn20595 | plastoquinol-plastocyanin reductase | Plastoquinol-9 + 2 Oxidized-Plastocyanins <=> 2 H+ + Plastoquinone A + 2 Plastocyanin-Reduced | EC 1.10.9.1, 1.10.99.1
26. rxn46370 | unnamed reaction | O2 [inside] + 4 H+ [inside] + 2 Plastoquinol-9 [inside] <=> 2 H2O [inside] + 4 H+ [outside] + 2 Plastoquinone A [inside] + hn [inside] | EC 1.10.3.9
27. rxn47815 | unnamed reaction | 2 H+ [outside] + Plastoquinol-9 [inside] + 2 Oxidized-Plastocyanins [inside] <=> 4 H+ [inside] + Plastoquinone A [inside] + 2 Plastocyanin-Reduced [inside] | EC 7.1.1.f

Classes: Ethylene Biosynthesis; Plant Hormone Biosynthesis; Hormone Biosynthesis; Generation of Precursor Metabolite and Energy

Contains: Calvin-Benson-Bassham cycle; oxygenic photosynthesis; pentose phosphate pathway (partial); photosynthesis light reactions